Organism: Bacillus thuringiensis (strain Al Hakam)

Member: Bifunctional protein GlmU, gene glmU (BALH_0044), UniProt A0R8C1, EC 2.7.7.23, 2.3.1.157
  alpha-D-glucosamine 1-phosphate + acetyl-CoA = N-acetyl-alpha-D-glucosamine 1-phosphate + CoA + H(+) [RHEA:13725]
  N-acetyl-alpha-D-glucosamine 1-phosphate + UTP + H(+) = UDP-N-acetyl-alpha-D-glucosamine + diphosphate [RHEA:13509]
  Cofactors: Mg(2+)
  Location: Cytoplasm
  Evidence for the pathway: by sequence model

Pathway: LPS lipid A biosynthesis (bacterial outer membrane biogenesis) in Bacillus thuringiensis (strain Al Hakam).
